Pathway figure: The Role Of Mitochondria In The Mammalian Antiviral Defense System
Paper: The Role Of Mitochondria In The Mammalian Antiviral Defense System. Iain Scott. Mitochondrion. ;10(4):316-320. PMC2874622, F2
Candidate Homo sapiens genes, from OCR of the figure and alias matching: MFN2, NLRX1, MAVS, UQCRC2

Caption: A number of mitochondrial proteins have recently been implicated in the innate immune system, either through interaction with MAVS, or as part of an autonomous pathway. STING (also known as MITA) has been localized to both mitochondria and the endoplasmic reticulum, and may act downstream of RIG-I and MAVS in their initiation of pro-immune signaling kinases. NLRX1 and gC1qR have been implicated as regulators as MAVS function, possibly acting as physical barriers to prevent its interaction with RIG-I. However, there is strong evidence to suggest that the mature forms or both NLRX1 and gC1qR reside in the mitochondrial matrix, making a functional interaction with MAVS less likely. NLRX1 has recently been shown to physically interact with the respiratory chain complex III subunit UQCRC2, suggesting that it may be involved in reactive oxygen species production. Mfn2, an outer mitochondrial GTPase involved in mitochondrial fusion, has been shown to bind MAVS and negatively regulate immune signaling, raising questions about the role of mitochondrial dynamics in the immune response.
